Organism: Xanthobacter flavus

Sub-pathway: D-glyceraldehyde 3-phosphate and glycerone phosphate from D-glucose
Step 4 of 4: Fructose-bisphosphate aldolase, gene cbbA, UniProt Q56815, EC 4.1.2.13
  beta-D-fructose 1,6-bisphosphate = D-glyceraldehyde 3-phosphate + dihydroxyacetone phosphate [RHEA:14729] PMID:8550527
  Cofactors: Zn(2+)
  Regulation: Activity is stimulated by Fe(2+) in autotrophically grown cells.
  Evidence for the pathway: by similarity

Sub-pathway: D-glyceraldehyde 3-phosphate from glycerone phosphate
Step 1 of 1: Triosephosphate isomerase, gene tpiA, UniProt P96190, EC 5.3.1.1
  D-glyceraldehyde 3-phosphate = dihydroxyacetone phosphate [RHEA:18585]
  Location: Cytoplasm
  Function: Involved in the gluconeogenesis. Catalyzes stereospecifically the conversion of dihydroxyacetone phosphate (DHAP) to D-glyceraldehyde-3-phosphate (G3P).
  Evidence for the pathway: by sequence model

Sub-pathway: pyruvate from D-glyceraldehyde 3-phosphate
Step 1 of 5: Glyceraldehyde-3-phosphate dehydrogenase, gene gap, UniProt P51009, EC 1.2.1.12
  D-glyceraldehyde 3-phosphate + phosphate + NAD(+) = (2R)-3-phospho-glyceroyl phosphate + NADH + H(+) [RHEA:10300]
  Location: Cytoplasm
  Evidence for the pathway: curator inference
Step 2 of 5: Phosphoglycerate kinase, gene pgk, UniProt P50314, EC 2.7.2.3
  (2R)-3-phosphoglycerate + ATP = (2R)-3-phospho-glyceroyl phosphate + ADP [RHEA:14801]
  Location: Cytoplasm

Pathway: glycolysis (carbohydrate degradation) in Xanthobacter flavus.
